Reaction: H2O + 2 Oxidized ferredoxin + Nitrite <-> 2 Reduced ferredoxin + Nitrate (SABIO-RK)